Subunit: KCTD8
Organism: Homo sapiens

Complexes listed under this subunit:
1. KCTD8 x4 [PDB; PDB:6g57]